Organism: Pseudomonas aeruginosa PAO1
Location: Cytoplasmic Membrane
General function: metabolic process
Specific function: catalytic activity, sulfuric ester hydrolase activity

Gene Ontology:
Function: catalytic activity; sulfuric ester hydrolase activity
Process: metabolic process

Protein: conserved hypothetical protein (PA1689)